L-lysine biosynthesis via DAP pathway in Rhizobium meliloti (Ensifer meliloti) (Sinorhizobium meliloti)

Class: Amino-acid biosynthesis

Sub-pathway: (S)-tetrahydrodipicolinate from L-aspartate
Step 3 of 4: 4-hydroxy-tetrahydrodipicolinate synthase, gene dapA, UniProt Q07607, EC 4.3.3.7
  L-aspartate 4-semialdehyde + pyruvate = (2S,4S)-4-hydroxy-2,3,4,5-tetrahydrodipicolinate + H2O + H(+) [RHEA:34171]
  Regulation: Is feedback inhibited by lysine. Is competitively inhibited by 2-oxobutyrate with respect to pyruvate.
  Location: Cytoplasm
  Function: Catalyzes the condensation of (S)-aspartate-beta-semialdehyde [(S)-ASA] and pyruvate to 4-hydroxy-tetrahydrodipicolinate (HTPA).
  Evidence for the pathway: by sequence model
Step 4 of 4: 4-hydroxy-tetrahydrodipicolinate reductase, gene dapB, UniProt O69783, EC 1.17.1.8
  (S)-2,3,4,5-tetrahydrodipicolinate + NAD(+) + H2O = (2S,4S)-4-hydroxy-2,3,4,5-tetrahydrodipicolinate + NADH + H(+) [RHEA:35323]
  (S)-2,3,4,5-tetrahydrodipicolinate + NADP(+) + H2O = (2S,4S)-4-hydroxy-2,3,4,5-tetrahydrodipicolinate + NADPH + H(+) [RHEA:35331]
  Location: Cytoplasm
  Function: Catalyzes the conversion of 4-hydroxy-tetrahydrodipicolinate (HTPA) to tetrahydrodipicolinate.
